# Plasma
Organism: Homo sapiens
Source: UniProt tissue, tissue

Members (100):
- A1BG, A2M, ADAMTS13, ADIPOQ, AFM, AFP, AGT, AHSG, ALB, AMBP, ANPEP, APOA2, APOA4, APOA5, APOC4, APOE, APOF, APOH, APOL1, APP, ATRN, C3, C4BPA, C9, CCL14, CELA2A, CETP, CFHR1, CFHR2, CFHR3, CFHR4, CFHR5, CHRDL2, CLEC3B, CORIN, CP, CPB2, CPN1, CRP, CST3, ENPP2, F10, F2, F5, F7, F9, FCN2, GAS6, GC, GDF15
- GPX3, GUCA2A, HP, HPX, HRG, IGFALS, IGFBP3, ITIH2, KLKB1, KNG1, LRG1, LTF, MASP2, MENT, MMRN1, MT-RNR1, ORM1, ORM2, PLA2G7, PLAT, PLG, PON1, PRG2, PROC, PROS1, PROZ, PZP, SAA1, SAA2, SAA4, SELENOP, SERPINA1, SERPINA10, SERPINA3, SERPINA4, SERPINA5, SERPINA6, SERPINA7, SERPINC1, SERPIND1, SERPINE1, SERPINF2, SLURP1, SOD3, SPP1, SPP2, TF, VCAN, VTN, VWF